The Non ABC Multidrug Exporter (N-MDE) Family (TC 9.A.1)

Transporter Classification Database family. Class 9: Incompletely Characterized Transport Systems; subclass 9.A: Recognized transporters of unknown biochemical mechanism. 9 transport systems.

9.A.1.1.1  The RalA binding protein 1 (RalBP1, RLIP1 or RLIP76) multidrug exporter of 655 aas and 2 or 3 TMSs between residues 310 and 370 (Awasthi et al., 2000; Sharma et al., 2001; Awasthi et al., 2007). RLIP76 mediates ATP-dependent transport of S-(2,4-dinitrophenyl)-glutathione (DNP-SG) and doxorubicin (DOX) and is the major ATP-dependent transporter of glutathione conjugates of electrophiles (GS-E) and DOX in erythrocytes (Sharma et al. 2001). It can thus catalyze transport of glutathione conjugates and xenobiotics, and may contribute to the multidrug resistance phenomenon. The RLIP76 Ral binding domain binds to both the switch regions of RalB, which are the parts of the G protein that change conformation upon nucleotide exchange (Mott and Owen 2010). RLIP76 may play roles in endocytosis, mitochondrial fission, cell spreading and migration, actin dynamics during gastrulation, and Ras-induced tumorigenesis (Goldfinger and Lee 2013). It may additionally serve as a scaffold protein that brings together proteins forming an endocytotic complex during interphase and also with CDK1 to switch off endocytosis (Jullien-Flores et al. 1995). Rlip76 (Rlip) plays roles in ageing and Alzheimer's disease with a focus on oxidative stress and mitochondrial mechanisms (Bandaru et al. 2024).
Example: RLIP76 of Homo sapiens (Q15311) [Animals]
Substrates: drug
Protein: RALBP1 (Q15311) - RalA-binding protein 1 - Homo sapiens (Human) - 2 TMS - Membrane / Peripheral membrane protein
Structures: 2KWH, 2KWI, 2MBG
OMIM: 605801
PMIDs: 7673236, 10924126, 15489334, 9422736, 12775724, 11437348, 15310755, 17081983, 18088087, 18220336, 18669648, 19413330, 19369195, 19690332
Pfam: PF00620

9.A.1.1.2  RalA-binding protein 1, isoform X3, of 590 aas and possibly 1 or more TMSs.
Example: RalA-BP!-X3 of Cephus cinctus (wheat stem sawfly)
Protein: XP_024938493.1 - ralA-binding protein 1 isoform X3 - Cephus cinctus

9.A.1.1.3  Uncharacterized protein of 985 aas and possibly 1 or 2 TMSs.
Example: UP of Taenia asiatica
Protein: VDK22481.1 - unnamed protein product - Taenia asiatica

9.A.1.1.4  Beta-chimaerin (β-chimaerin) of 652 aas and possibly 1 or more TMSs. Residues 450 - 623 align with residuces 183 - 354 in RalBP1 (TC# 9.A.1.1.1).
Protein: XP_002843003.1 - beta-chimaerin - Microsporum canis CBS 113480 - 1 TMS

9.A.1.1.5  Rho GAP domain-containing protein of 1464 aas and possibly 2 TMSs. The region of homology with RalA-BP1 and β-chimaerin is near the C-terminus of the protein (residues 1119 - 1309).
Example: Rho GAP-like protein of Neurospora crassa
Protein: XP_965655.1 - rho GAP domain-containing protein - Neurospora crassa OR74A - 2 TMS

9.A.1.1.6  Uncharacterized protein of 1094 aas and possibly 2 N-terminal TMSs. The region of homolog between this protein and TC# 9.A.1.1.1 is near its N-terminal 150 aas.
Example: UP of Xenopus tropicalis (tropical clawed frog)
Protein: KAE8630831.1 - hypothetical protein XENTR_v10000980 - Xenopus tropicalis

9.A.1.1.7  Active breakpoint cluster region-related protein isoform X8, of 643 aas with a C-terminal region showing homology near the N-terminus of other members of this family.
Example: Breakpoint cluster protein of Oreochromis niloticus (Nile tilapia)
Protein: XP_005472026.1 - active breakpoint cluster region-related protein isoform X8 - Oreochromis niloticus

9.A.1.2.1  Rho GTPase-activating protein Graf; GTPase regulator associated with focal adhesion kinase, of 1025 aas and 1 or more TMSs. It may activated calcium channel Cav1 (Cav1.2/1.3) (Del Rivero Morfin et al. 2024).
Example: Graf of Homo sapiens
Protein: Graf (X2JDY8) - Rho GTPase-activating protein Graf - Drosophila melanogaster (Fruit fly) - 1 TMS - Cytoplasm

9.A.1.3.1  Inositol polyphosphate 5-phosphatase, OCRL, of 910 aas. It catalyzes the hydrolysis of the 5-position phosphate of phosphatidylinositol 4,5-bisphosphate (PtdIns(4,5)P2) and phosphatidylinositol-3,4,5-bisphosphate (PtdIns(3,4,5)P3), with the greatest catalytic activity towards PtdIns(4,5)P2 (Kisseleva et al. 2000). It also acts as a regulator of phagocytosis, hydrolyzing PtdIns(4,5)P2 to promote phagosome closure, through attenuation of PI3K signaling (Bohdanowicz et al. 2012). Mutations in the encoding gene can give rise to Dent disease (Jiang et al. 2025).
Example: OCRL of Homo sapiens
Substrates: 1-phosphatidyl-1D-myo-inositol 4,5-bisphosphate
Protein: OCRL (Q01968) - Inositol polyphosphate 5-phosphatase OCRL - Homo sapiens (Human) - Cytoplasmic vesicle